Protein S-(1-hydroxy-2-oxopropyl)-L-cysteine
KEGG compound C21468
Also called: [Protein]-S-(1-hydroxy-2-oxopropyl)-L-cysteine

[Reactions]
* Protein S-(1-hydroxy-2-oxopropyl)-L-cysteine + H2O <=> [Protein]-L-cysteine + Lactate (R11564, EC 3.5.1.124)
